Enzyme class EC 3.1.13.-: Hydrolases > Acting on ester bonds > Exoribonucleases producing 5'-phosphomonoesters

Members:

- EC 3.1.13.1: exoribonuclease II. Exonucleolytic cleavage in the 3'- to 5'-direction to yield nucleoside 5'-phosphates
- EC 3.1.13.2: exoribonuclease H. 3'-end directed exonucleolytic cleavage of viral RNA-DNA hybrid
- EC 3.1.13.3: oligonucleotidase. Exonucleolytic cleavage of oligonucleotides to yield nucleoside 5'-phosphates
- EC 3.1.13.4: poly(A)-specific ribonuclease. Exonucleolytic cleavage of poly(A) to 5'-AMP
- EC 3.1.13.5: ribonuclease D. Exonucleolytic cleavage that removes extra residues from the 3'-terminus of tRNA to produce 5'-mononucleotides
